Curated chemical-gene interactions, Comparative Toxicogenomics Database
Organism: Rattus norvegicus

The compound results in increased expression of protein:
- Cdh2, Clu, Fos, Havcr1, Jun, Smad4, Snai1, Snai2, Tgfb1, Tgfbr1, Tgfbr2, Timp1, Vegfa, Vim (PMID 34896196)

The compound results in increased phosphorylation of protein:
- Mapk1, Mapk3, Mapk8, Smad2, Smad3 (PMID 34896196)

The compound results in decreased expression of protein:
- Cdh1 (PMID 34896196)

Interactions in context:
- the compound promotes the reaction [FOS protein binds to TGFB1 promoter] (PMID 34896196)
- pyrazolanthrone inhibits the reaction [the compound results in increased expression of FOS protein] (PMID 34896196)
- the compound promotes the reaction [JUN protein binds to TGFB1 promoter] (PMID 34896196)
- pyrazolanthrone inhibits the reaction [the compound results in increased expression of JUN protein] (PMID 34896196)
- 4-(5-benzo(1,3)dioxol-5-yl-4-pyridin-2-yl-1H-imidazol-2-yl)benzamide inhibits the reaction [the compound results in increased expression of SNAI1 protein] (PMID 34896196)
- 4-(5-benzo(1,3)dioxol-5-yl-4-pyridin-2-yl-1H-imidazol-2-yl)benzamide inhibits the reaction [the compound results in increased expression of TGFB1 protein] (PMID 34896196)
- the compound results in increased expression of and results in increased secretion of TGFB1 protein (PMID 34896196)
- pyrazolanthrone inhibits the reaction [the compound results in increased expression of TGFB1 protein] (PMID 34896196)
- 4-(5-benzo(1,3)dioxol-5-yl-4-pyridin-2-yl-1H-imidazol-2-yl)benzamide inhibits the reaction [the compound results in increased expression of VIM protein] (PMID 34896196)

Effects on cell and tissue processes:
- the compound results in increased collagen fibril organization, in Kidney (PMID 34896196)
- 6-hydroxy-2,5,7,8-tetramethylchroman-2-carboxylic acid inhibits the reaction [the compound results in increased glutathione biosynthetic process], in Kidney, Epithelial Cells, Cell Line (PMID 30266311)
- coenzyme Q10 inhibits the reaction [the compound results in increased glutathione biosynthetic process], in Kidney, Epithelial Cells, Cell Line (PMID 30266311)
- delphinidin inhibits the reaction [the compound results in increased glutathione biosynthetic process], in Kidney, Epithelial Cells, Cell Line (PMID 30266311)
- the compound results in increased glutathione biosynthetic process, in Kidney, Epithelial Cells, Cell Line (PMID 30266311)
- tetrahydrocurcumin inhibits the reaction [the compound results in increased glutathione biosynthetic process], in Kidney, Epithelial Cells, Cell Line (PMID 30266311)
- the compound affects reactive oxygen species metabolic process, in Kidney, Cell Line (PMID 34896196)
- [the compound affects reactive oxygen species metabolic process] which results in increased abundance of Hydroxyl Radical, in Kidney, Cell Line (PMID 34896196)
- [the compound affects reactive oxygen species metabolic process] which results in increased abundance of Reactive Oxygen Species, in Kidney, Cell Line (PMID 34896196)
- the compound affects superoxide anion generation, in Kidney, Cell Line (PMID 34896196)
- [the compound affects superoxide anion generation] which results in increased abundance of Superoxides, in Kidney, Cell Line (PMID 34896196)

Compound: Patulin (MeSH D010365)
